Relations of Homo sapiens MIR4761 in Comparative Toxicogenomics Database, through Pathway Commons

MIR4761 is affected by sodium arsenite [PMID 34032870].